MNXR118568: medium-chain acyl-CoA dehydrogenase

Reaction: octanoyl-CoA + an oxidized electron-transfer flavoprotein = (2E)-octenoyl-CoA + a reduced electron-transfer flavoprotein
Not balanced or not checked.
Compounds:
- octanoyl-CoA (MNXM1093479; chebi:57386), C29H46N7O17P3S, charge -4, SMILES CCCCCCCC(=O)SCCNC(=O)CCNC(=O)[C@H](O)C(C)(C)COP(=O)([O-])OP(=O)([O-])OC[C@H]1O[C@@H](N2C=NC3=C2N=CN=C3N)[C@H](O)[C@@H]1OP(=O)([O-])[O-]
- an oxidized electron-transfer flavoprotein (MNXM53428; metacycM:ETF-Oxidized), C13H10N4O2*, charge -1, SMILES [*]CN1C2=CC(C)=C(C)C=C2N=C2C(=O)[N-]C(=O)N=C21
- (2E)-octenoyl-CoA (MNXM1106007; chebi:62242), C29H44N7O17P3S, charge -4, SMILES CCCCC/C=C/C(=O)SCCNC(=O)CCNC(=O)[C@H](O)C(C)(C)COP(=O)([O-])OP(=O)([O-])OC[C@H]1O[C@@H](N2C=NC3=C2N=CN=C3N)[C@H](O)[C@@H]1OP(=O)([O-])[O-]
- a reduced electron-transfer flavoprotein (MNXM2229; metacycM:ETF-Reduced), C13H13N4O2*, charge 0, SMILES [*]CN1C2=C(C=C(C)C(C)=C2)NC2=C1NC(=O)NC2=O
EC numbers: 1.3.8.7 (medium-chain acyl-CoA dehydrogenase)

The same reaction in each source database:
- MetaCyc RXN-14229: octanoyl-CoA + an oxidized electron-transfer flavoprotein + H+ => (2E)-oct-2-enoyl-CoA + a reduced electron-transfer flavoprotein
- ModelSEED rxn43820: H+ + Octanoyl-CoA + ETF-Oxidized = (2E)-Octenoyl-CoA + ETF-Reduced
